Molecular mechanism of A
Reprogramming Hairy Root Cultures: A Synthetic Biology Framework for Precision Metabolite Biosynthesis. Chang Liu, et al. Plants (Basel). 2025 Jul;14(13). PMC12252456, F2

Schematic representation of the molecular mechanism of A. rhizogenic-mediated hairy root induction in plants. The process begins with the introduction of a recombinant plasmid carrying an exogenous gene into A. rhizogens. Upon wounding of plant explants, phenolic compounds and other signaling molecules released from the damaged tissue activate the bacterial vir genes, initiating the transfer of T-DNA from the Ri plasmid into the host plant cells. The T-DNA integrates into the plant genome, leading to the expression of rol and auxin-related genes, which disrupt endogenous hormonal balance and promote the formation of genetically transformed hairy roots. This transformation is further facilitated by bacterial signaling molecules and plant growth regulators, resulting in enhanced root proliferation. The establishment of hairy roots in plants serve as valuable platforms for metabolic engineering, pathway elucidation, and functional genomics. Scalable in bioreactors, these cultures enable sustainable production of high-value compounds and can be used to generate rare or novel metabolites under controlled conditions
